A KEGG ortholog group

Name of this ortholog: branched-chain 2-oxoacid:malonyl-[acyl-carrier protein] acyltransferase
KEGG ortholog K27986
Symbol: nasB
EC: 2.3.1.328
